Automatic matches of the figure's words to Homo sapiens gene names (unchecked): EDN1, HGF, PTEN, HDAC4, MTOR
Automatic matches of the figure's words to Mus musculus gene names (unchecked): Edn1, Hgf, ras, Pten, Hdac4, Mtor, Myc

Caption: HBx-dysregulated miRNA in the P13K/MAPK liver cancer pathway. HBV-specific abbreviations include endothelin-1 (Edn-1), HIST METH (histone methylation), Farnesoid X receptor (FXRα).
Paper: The Regulatory Role of MicroRNA in Hepatitis-B Virus-Associated Hepatocellular Carcinoma (HBV-HCC) Pathogenesis. Kurt Sartorius, et al. Cells. 2019 Dec;8(12):1504. PMC6953055, F1
Pathway figure: HBx-dysregulated miRNA in the P13K/MAPK liver cancer pathway
